Schematic representation of the assembly and activation in the secretory pathway of the Gamma-secretase complex
Structural and Functional Determinants of γ-Secretase, an Intramembrane Protease Implicated in Alzheimer’s Disease. Patrick C Fraering. Curr Genomics. 2007 Dec;8(8):531-549. PMC2647162, F3

Schematic representation of the assembly and activation in the secretory pathway of the γ-secretase complex. The assembly of the γ-secretase complex involves the early formation in the ER of an intermediate subcomplex of APH-1 and the “immature” N-linked isoform of NCT (iNCT) that is not associated with active γ-secretase (= iNCT/APH-1 subcomplex). PS-holoprotein then binds to the iNCT/APH-1 subcomplex to form a second trimeric intermediate (= iNCT/APH-1/PS-holoprotein subcomplex). In this trimeric intermediate, PS-holoprotein likely adopts a conformation in which the hydrophobic domain that contains the site of PS-holoprotein endoproteolysis is membrane-embedded in a close proximity to TMD6 and TMD7, with the consequence of occluding the active site. The association of PEN-2 in the ER/cis-Golgi compartments to the trimeric and inactive iNCT/APH-1/PS-holoprotein subcomplex triggers a conformational change (in PS-holoprotein?) that promotes (1) the endoproteolytic cleavage of PS-holoprotein and subsequently (2) the activation and trafficking of γ-secretase, with (3) the conversion from an immature to a mature form of NCT (mNCT) with a different and more complex glycosylation pattern. The fully matured and active γ-secretase (mNCT/APH-1/PS-NTF/PS-CTF/PEN-2) is mainly localized in different cell compartments including the Golgi, the trans-Golgi network (TGN), the endosomes, the lysosomes and the plasma membrane.
